Iobenguane sulfate I 131 (USAN)
KEGG drug D04560

Properties
* Formula: (C8H10IN3)2. H2SO4
* Exact mass: 651.9529
* Mol weight: 648.26

Efficacy
* Diagnostic aid, Radioactive agent

Classification
* Anatomical Therapeutic Chemical (ATC) classification > V VARIOUS > V09 DIAGNOSTIC RADIOPHARMACEUTICALS > V09I TUMOUR DETECTION > V09IX Other diagnostic radiopharmaceuticals for tumour detection > V09IX02 Iobenguane (131I)
* Anatomical Therapeutic Chemical (ATC) classification > V VARIOUS > V10 THERAPEUTIC RADIOPHARMACEUTICALS > V10X OTHER THERAPEUTIC RADIOPHARMACEUTICALS > V10XA Iodine (131I) compounds > V10XA02 Iobenguane (131I)

Comment
* ATC code: V09IX02 V10XA02
* Chemical structure group: DG01194
* Product (DG01194): D03308<JP>

Cross-references
* CAS: 149210-33-3
* PubChem: 47206404
* LigandBox: D04560
